Pathway figure: Typical structures of (A) sphingolipids and (B) phospholipids
Paper: Membrane sphingolipids as essential molecular signals for Bacteroides survival in the intestine. Dingding An, et al. Proc Natl Acad Sci U S A. 2011 Mar 15;108(Suppl 1):4666-4671. PMC3063596, Fig. 1

Caption: Typical structures of (A) sphingolipids and (B) phospholipids. (C) Initial steps in eukaryotic sphingolipid biosynthetic pathway.
